Class: enzyme

Ligands:
BAY-805 (inhibitor, inhibition; pIC50 8.2; human; PMID 36802665)

Target: ubiquitin specific peptidase 21
Family: C19: Ubiquitin-specific protease
Genes: human USP21; mouse Usp21; rat Usp21